1-octadecanoyl,2-(9Z)-octadecenoyl-sn-glycerol 3-phosphate (cpd30422) in ModelSEED biochemistry

Formed in:
- 1-octadecanoyl-sn-glycerol 3-phosphate + cis-octadec-9-enoyl-[acyl-carrier protein] ((9Z)-n-C18:1) <=> ACP + 1-octadecanoyl,2-(9Z)-octadecenoyl-sn-glycerol 3-phosphate (rxn34849)
- Oleoyl-CoA + 1-octadecanoyl-sn-glycerol 3-phosphate <=> CoA + 1-octadecanoyl,2-(9Z)-octadecenoyl-sn-glycerol 3-phosphate (rxn34858)
- ATP + 1,2-Diacyl-sn-glycerol (1-octadecanoyl,2-(9Z)-octadecenoyl, 18:0/18:1(9Z)) <=> ADP + H+ + 1-octadecanoyl,2-(9Z)-octadecenoyl-sn-glycerol 3-phosphate (rxn34880)
- H2O + phosphatidylethanolamine (18:0/18:1(9Z)) <=> H+ + Aminoethanol + 1-octadecanoyl,2-(9Z)-octadecenoyl-sn-glycerol 3-phosphate (rxn35196)
Consumed in:
- H2O + 1-octadecanoyl,2-(9Z)-octadecenoyl-sn-glycerol 3-phosphate <=> Phosphate + 1,2-Diacyl-sn-glycerol (1-octadecanoyl,2-(9Z)-octadecenoyl, 18:0/18:1(9Z)) (rxn34999)
- 1,2-Diacyl-sn-glycerol (1-hexadecanoyl,2-(11Z)-octadecenoyl, 16:0/18:1(11Z)) + 1-octadecanoyl,2-(9Z)-octadecenoyl-sn-glycerol 3-phosphate <=> 1-octadecanoyl-sn-glycerol 3-phosphate + Triacylglycerol (16:0/18:1(11Z)/18:1(9Z)) (rxn35027)
- 1,2-Diacyl-sn-glycerol (1-hexadecanoyl,2-(9Z)-octadecenoyl, 16:0/18:1(9Z)) + 1-octadecanoyl,2-(9Z)-octadecenoyl-sn-glycerol 3-phosphate <=> 1-octadecanoyl-sn-glycerol 3-phosphate + Triacylglycerol (16:0/18:1(9Z)/18:1(9Z)) (rxn35036)
- 1,2-Diacyl-sn-glycerol (1-octadecanoyl,2-(9Z)-octadecenoyl, 18:0/18:1(9Z)) + 1-octadecanoyl,2-(9Z)-octadecenoyl-sn-glycerol 3-phosphate <=> 1-octadecanoyl-sn-glycerol 3-phosphate + Triacylglycerol (18:0/18:1(9Z)/18:1(9Z)) (rxn35045)
- 1,2-Diacyl-sn-glycerol (1,2-di-(11Z)-octadecenoyl, 18:1(11Z)/18:1(11Z)) + 1-octadecanoyl,2-(9Z)-octadecenoyl-sn-glycerol 3-phosphate <=> 1-octadecanoyl-sn-glycerol 3-phosphate + Triacylglycerol (18:1(11Z)/18:1(11Z)/18:1(9Z)) (rxn35054)
- 1,2-Diacyl-sn-glycerol (1-(11Z)-octadecenoyl,2-(9Z)-octadecenoyl, 18:1(11Z)/18:1(9Z)) + 1-octadecanoyl,2-(9Z)-octadecenoyl-sn-glycerol 3-phosphate <=> 1-octadecanoyl-sn-glycerol 3-phosphate + Triacylglycerol (18:1(11Z)/18:1(9Z)/18:1(9Z)) (rxn35063)
- 1,2-Diacyl-sn-glycerol (1-(9Z)-octadecenoyl,2-(11Z)-octadecenoyl, 18:1(9Z)/18:1(11Z)) + 1-octadecanoyl,2-(9Z)-octadecenoyl-sn-glycerol 3-phosphate <=> 1-octadecanoyl-sn-glycerol 3-phosphate + Triacylglycerol (18:1(9Z)/18:1(11Z)/18:1(9Z)) (rxn35072)
- 1,2-Diacyl-sn-glycerol (1,2-di-(9Z)-octadecenoyl, 18:1(9Z)/18:1(9Z)) + 1-octadecanoyl,2-(9Z)-octadecenoyl-sn-glycerol 3-phosphate <=> 1-octadecanoyl-sn-glycerol 3-phosphate + Triacylglycerol (18:1(9Z)/18:1(9Z)/18:1(9Z)) (rxn35081)